Target: SEC16A
Organism: Homo sapiens
Identifier: O15027
Protein name: Protein transport protein Sec16A

Regulation collected from pathway and interaction resources:
- MAP3K3 (Mitogen-activated protein kinase kinase kinase 3) acts on SEC16A [PhosphoPoint, SPIKE; PMID 14743216, 17145710]
- MAPK3 (Mitogen-activated protein kinase 3) acts on SEC16A [PhosphoSite; PMID 20548102, 21847093]
- ATM (Serine-protein kinase ATM) acts on SEC16A [SPIKE; PMID 17525332]
- TFG (Protein TFG) activates SEC16A [SIGNOR; PMID 21478858]
- ULK1 (Serine/threonine-protein kinase ULK1) acts on SEC16A [PhosphoSite; PMID 27203176]
- Signalling regulators without a cited paper, each acts on SEC16A: ULK2 [PhosphoSite]
- Phosphorylation at Thr593 by MAPK3 [PhosphoSite]
- Phosphorylation at Ser846 by ULK1 [PhosphoSite]; ULK2 [PhosphoSite]
- Binding partners, no direction known: NFKB2 [NetPath, SPIKE; PMID 14743216, 17145710]; SEC23A [HINT, HPRD; PMID 17192411, 26496610, 33961781]; USO1 [HINT, InnateDB; PMID 22792062, 26496610]

Intercellular roles and location: intracellular
NetPath pathways: Tumor necrosis factor (TNF) alpha